Pathway figure: Sirolimus and CNI impact on insulin signaling pathway
Paper: Post-Transplant Diabetes Mellitus: Causes, Treatment, and Impact on Outcomes. Vijay Shivaswamy, et al. Endocr Rev. 2016 Feb;37(1):37-61. PMC4740345, Figure 3
Text mining of the figure suggests these Homo sapiens genes: YY1, IRS1, PDK1

Caption: Sirolimus and CNI impact on insulin signaling pathway. PDK1, phosphoinositide-dependent protein kinase 1; Rictor, rapamycin-insensitive companion of mTOR; Proctor, protein observed with Rictor; Raptor, regulatory-associated protein of mTOR; PRAS40, proline-rich Akt substrate 40; mLST8, mTOR-associated protein, LST8 homolog; YY1, Yin Yang 1; mSIN1, mammalian stress-activated protein kinase interactions protein; p, phosphorylation. Note that direct stimulation is denoted by , inhibition is denoted by , and tentative inhibition by .
